Equation: GTP + H2O = GMP + diphosphate + H(+)
Left side:
- GTP [GTP(4−)]: CHEBI:37565; formula C10H12N5O14P3, charge -4; SMILES Nc1nc2c(ncn2[C@@H]2O[C@H](COP(=O)([O-])OP(=O)([O-])OP(=O)([O-])[O-])[C@@H](O)[C@H]2O)c(=O)[nH]1
- H2O [water]: CHEBI:15377; formula H2O, charge 0; SMILES O
Right side:
- GMP [guanosine 5'-monophosphate(2−)]: CHEBI:58115; formula C10H12N5O8P, charge -2; SMILES Nc1nc2c(ncn2[C@@H]2O[C@H](COP(=O)([O-])[O-])[C@@H](O)[C@H]2O)c(=O)[nH]1
- diphosphate [diphosphate(3−)]: CHEBI:33019; formula HO7P2, charge -3; SMILES O=P([O-])([O-])OP(=O)([O-])O
- H(+) [hydron]: CHEBI:15378; formula H, charge 1; SMILES [H+]
Reaction SMILES (left to right): NC1=NC2=C(N=CN2[C@@H]2O[C@H](COP(=O)([O-])OP(=O)([O-])OP(=O)([O-])[O-])[C@@H](O)[C@H]2O)C(=O)N1.[H]O[H]>>NC1=NC2=C(N=CN2[C@@H]2O[C@H](COP(=O)([O-])[O-])[C@@H](O)[C@H]2O)C(=O)N1.O=P([O-])([O-])OP(=O)([O-])O.[H+]
Status: approved, chemically balanced.
Specific form of: a ribonucleoside 5'-triphosphate + H2O = a ribonucleoside 5'-phosphate + diphosphate + H(+) (RHEA:23996)

Enzymes curated in Swiss-Prot (9 proteins, 6 organisms):
- Homo sapiens (Human): ENPP3 (O14638; physiological direction left-to-right; experimental; PMID:29717535); ENPP1 (P22413; physiological direction left-to-right; by similarity)
- Mus musculus (Mouse): Enpp1 (P06802; physiological direction left-to-right; experimental; PMID:23027977); Enpp3 (Q6DYE8; physiological direction left-to-right; by similarity)
- Triticum aestivum (Wheat): NPP (D9YT79; physiological direction left-to-right; experimental)
- Bos taurus (Bovine): ENPP3 (P15396; physiological direction left-to-right; by similarity)
- Pongo abelii (Sumatran orangutan) (Pongo pygmaeus abelii): ENPP3 (Q5R5M5; physiological direction left-to-right; by similarity)
- Rattus norvegicus (Rat): Enpp3 (P97675; physiological direction left-to-right; by similarity); Enpp1 (Q924C3; physiological direction left-to-right; by similarity)

Literature: PMID:12218018

Enzyme classification: EC 3.6.1.8, ATP diphosphatase; EC 3.6.1.9, nucleotide diphosphatase
Gene Ontology function: GO:0036219 GTP diphosphatase activity
Cross-references: KEGG R00426
Rhea entry RHEA:29391.
